Antifibrotic mechanisms of exercise: Exercise exerts its anti-fibrotic effects by directly or indirectly (secreting exerkines or targeting microRNAs) affecting multiple signaling pathways associated with fibrogenesis
Physical Exercise: A Promising Treatment Against Organ Fibrosis. Xiaojie Ma, et al. Int J Mol Sci. 2025 Jan;26(1). PMC11720236, F5

Antifibrotic mechanisms of exercise: Exercise exerts its anti-fibrotic effects by directly or indirectly (secreting exerkines or targeting microRNAs) affecting multiple signaling pathways associated with fibrogenesis. Created with Figdraw (www.figdraw.com), license ID: IYAUA656e8

Possible Homo sapiens genes, matched automatically to the figure's text: FGF21, FSTL1, CHI3L1, SIRT1, LRP6, PPARA, CTNNB1
